# YKT6
Organism: Homo sapiens

Complexes listed under this subunit:
YKT6, RABGGTB, PTAR1 [PDB; PDB:6j7f, PDB:6j74, PDB:6j7x]
SNARE priming complex STX17-SNAP29-YKT6: YKT6, SNAP29, STX17 [ComplexPortal; PMID 38534345, 32817423, 23217709, 29790818, 37848589, 14755292, 38340317]